Reaction: luteolin + NADP(+) + 2 H2O = (S)-eriodictyol + O2 + NADPH
Mass and charge balanced.

The same reaction in each source database:
- ModelSEED: NADPH + O2 + Eriodictyol = 2 H2O + NADP + Luteolin

Names: RXN-7653.c

Source identifiers: ModelSEED rxn24349
MetaNetX MNXR176975
